Fatty acid degradation in Acinetobacter baumannii ATCC 17978
Subsystem of iACB23LX: Novel high-quality model of A. baumannii ATCC 17978 (BioModels MODEL2309120001), a genome-scale metabolic model of Acinetobacter baumannii ATCC 17978. It holds 11 reactions and 14 genes.

1. Acetyl-CoA C-acetyltransferase (ACACT1r), EC 2.3.1.9
   2 Acetyl-CoA ⇌ Acetoacetyl-CoA + CoA  (cytosol)
   Genes: YP_001084758.1 or YP_001085850.1 or YP_001085860.1

2. 3-hydroxyacyl-CoA dehydrogenase (acetoacetyl-CoA) (HACD1), EC 1.1.1.35
   Acetoacetyl-CoA + H+ + NADH ⇌ (S)-3-Hydroxybutanoyl-CoA + NAD+  (cytosol)
   Genes: YP_001084291.1 or YP_001085179.1

3. Acyl-CoA dehydrogenase (butanoyl-CoA) (ACOAD1f), EC 1.3.3.6, 1.3.8.1, 1.3.8.7, 1.3.99.-, 1.3.99.3
   Butanoyl-CoA + FAD → Crotonoyl-CoA + FADH2 + 2 H+  (cytosol)
   Genes: YP_001083194.1 or YP_001084846.1 or YP_001086010.1

4. Acyl-CoA dehydrogenase (hexanoyl-CoA) (ACOAD2f), EC 1.3.99.3
   FAD + Hexanoyl-CoA (n-C6:0CoA) ⇌ FADH2 + Trans-Hex-2-enoyl-CoA + 2 H+  (cytosol)
   Genes: YP_001083194.1 or YP_001084846.1 or YP_001085895.1 or YP_001086010.1

5. Acyl-CoA dehydrogenase (octanoyl-CoA) (ACOAD3f), EC 1.3.3.6, 1.3.8.7, 1.3.8.8, 1.3.99.-, 1.3.99.3
   FAD + Octanoyl-CoA (n-C8:0CoA) ⇌ FADH2 + Trans-Oct-2-enoyl-CoA + 2 H+  (cytosol)
   Genes: YP_001084846.1 or YP_001085895.1 or YP_001086010.1

6. Acyl-CoA dehydrogenase (decanoyl-CoA) (ACOAD4f), EC 1.3.99.3
   Decanoyl-CoA (n-C10:0CoA) + FAD ⇌ Trans-Dec-2-enoyl-CoA + FADH2 + 2 H+  (cytosol)
   Genes: YP_001084846.1 or YP_001084902.1 or YP_001085895.1 or YP_001086010.1

7. Acyl-CoA dehydrogenase (dodecanoyl-CoA) (ACOAD5f), EC 1.3.3.6, 1.3.8.7, 1.3.8.8, 1.3.99.-, 1.3.99.3
   Dodecanoyl-CoA (n-C12:0CoA) + FAD ⇌ Trans-Dodec-2-enoyl-CoA + FADH2 + 2 H+  (cytosol)
   Genes: YP_001084846.1 or YP_001084902.1 or YP_001085895.1 or YP_001086010.1

8. Acyl-CoA dehydrogenase (tetradecanoyl-CoA) (ACOAD6f), EC 1.3.3.6, 1.3.8.7, 1.3.8.8, 1.3.8.9, 1.3.99.-, 1.3.99.3
   FAD + Tetradecanoyl-CoA (n-C14:0CoA) ⇌ FADH2 + Trans-Tetradec-2-enoyl-CoA + 2 H+  (cytosol)
   Genes: YP_001084846.1 or YP_001084902.1 or YP_001085895.1 or YP_001086010.1

9. Fatty acid  CoA ligase  hexadecanoate (FACOAL160), EC 6.2.1.3
   ATP + CoA + Hexadecanoate (n-C16:0) → AMP + Palmitoyl-CoA (n-C16:0CoA) + Diphosphate  (cytosol)
   Genes: YP_001083461.1 or YP_001084408.1

10. Acyl-CoA dehydrogenase (hexadecanoyl-CoA) (ACOAD7f), EC 1.3.3.6, 1.3.8.7, 1.3.8.8, 1.3.8.9, 1.3.99.-, 1.3.99.3
   FAD + Palmitoyl-CoA (n-C16:0CoA) ⇌ FADH2 + Trans-Hexadec-2-enoyl-CoA + 2 H+  (cytosol)
   Genes: YP_001084846.1 or YP_001085894.1 or YP_001086010.1

11. Glutaryl-CoA dehydrogenase (GLUTCOADHc), EC 1.3.8.6, 1.3.99.7
   FAD + Glutaryl-CoA mitochondria → H+ + Crotonoyl-CoA + CO2 + FADH2  (cytosol)
   Genes: YP_001083763.1

Genes: YP_001084758.1, YP_001085850.1, YP_001085860.1, YP_001083194.1, YP_001084846.1, YP_001086010.1, YP_001085895.1, YP_001084902.1, YP_001085894.1, YP_001083461.1, YP_001084408.1, YP_001084291.1, YP_001085179.1, YP_001083763.1